EC 4.1.1.21: phosphoribosylaminoimidazole carboxylase (BRENDA)
Reaction: 5-amino-1-(5-phospho-D-ribosyl)imidazole-4-carboxylate = 5-amino-1-(5-phospho-D-ribosyl)imidazole + CO2
Class: Lyases > Carbon-carbon lyases > Carboxy-lyases
Synonyms: 5-Amino-1-ribosylimidazole 5-phosphate carboxylase, 5-Phosphoribosyl-5-aminoimidazole carboxylase, AdeD, AIR carboxylase, AIRC, aminoimidazole ribonucleotide carboxylase, Carboxylyase, phosphoribosylaminoimidazole, class II PurE, PAICS, phosphoribosylaminoimidazole carboxylase/phosphoribosylaminoimidazole succinocarboxamide synthetase, PurE
BRENDA pathways: purine metabolism
KEGG pathways: Biosynthesis of secondary metabolites; Purine metabolism
MetaCyc pathways: inosine-5'-phosphate biosynthesis II

Protein:
- Bacillus subtilis, Gallus gallus, Escherichia coli, Pigeon, Ovis aries, Bacillus anthracis, Trichoplusia ni [Ebbole 1987, Hilton Patey 1973, Meyer 1992, Saxild 1988, Rowe 1978, Firestine 1994b, Firestine 1993, Humble 1991, Boyle 2005, Firestine 2009, Taschner 2013]
- bifunctional enzyme: phosphoribosylaminoimidazole carboxylase/4-[(N-succinylamino)carbonyl]-5-aminoimidazole ribonucleotide synthetase, with two independent folding domains, each containing a different catalytic site; Gallus gallus [Firestine 1994a]
- two enzymes PurK and PurE are required for the reaction; Escherichia coli [Firestine 1994b]
- ADE1 (Q01930); Ogataea methanolica [Sychrova 1999]
- ADE2 (P21264); Saccharomyces cerevisiae [Sychrova 1999]
- ADE2 (Q92210); Candida albicans [Sychrova 1999]
- ade2 (Q9UVE6); Zygosaccharomyces rouxii [Sychrova 1999]
- ade6 (P15567); Schizosaccharomyces pombe [Sychrova 1999]
- PAICS (M1R995); Cricetulus griseus [Duval 2013]
- purE (Q73PV9); Treponema denticola [Tranchimand 2011]
- Q1HQ66; Bombyx mori [Taschner 2013]

Natural substrates and products:
- 1-(5-Phosphoribosyl)-5-aminoimidazole + CO2 -> ? (enzyme in the biosynthetic pathway to AMP); Gallus gallus [Hilton Patey 1973]
- 1-(5-Phosphoribosyl)-5-aminoimidazole + CO2 -> ? (enzyme of the de novo purine biosynthesis); Bacillus subtilis, Pigeon [Saxild 1988, Rowe 1978]
- 1-(5-Phosphoribosyl)-5-aminoimidazole + CO2 -> ? (sixth step in the purine biosynthetic pathway); Escherichia coli [Meyer 1992]
- 5-amino-1-(5-phospho-D-ribosyl)imidazole-4-carboxylate -> 5-amino-1-(5-phospho-D-ribosyl)imidazole + carbon dioxide; Zygosaccharomyces rouxii [Sychrova 1999]
- 5-amino-1-(5-phospho-D-ribosyl)imidazole-4-carboxylate -> 5-amino-1-(5-phospho-D-ribosyl)imidazole + CO2; Candida albicans, Ogataea methanolica, Saccharomyces cerevisiae, Schizosaccharomyces pombe [Sychrova 1999]

Substrates and products:
- AIR carboxylase cannot use N5-carboxyaminoimidazole ribonucleotide, 5-amino-1-(beta-D-ribofuranosyl)pyrazole-4-carboxylate 5'-phosphate, and 5-amino-1-(beta-D-ribofuranosyl)-1,2,3-triazole-4-carboxylate 5'-phosphate as substrates; Gallus gallus [Firestine 2009]
- the enzyme does not bind N5-carboxy-4-carboxy-5-aminoimidazole ribonucleotide; Treponema denticola [Tranchimand 2011]
- 1-(5-Phosphoribosyl)-5-aminoimidazole + CO2 -> 1-(5-Phosphoribosyl)-5-amino-4-imidazolecarboxylate; Bacillus subtilis, Gallus gallus, Escherichia coli, Pigeon, Ovis aries [Ebbole 1987, Hilton Patey 1973, Meyer 1992, Saxild 1988, Rowe 1978, Firestine 1994a, Firestine 1993, Humble 1991, Firestine 2009]
- 1-(5-Phosphoribosyl)-5-aminoimidazole + CO2 -> 1-(5-Phosphoribosyl)-5-amino-4-imidazolecarboxylate (1-(5-phosphoribosyl)-5-amino-4-imidazolecarboxylate is formed directly from 1-(5-phosphoribosyl)-5-aminoimidazole + CO2); Gallus gallus [Firestine 1994b]
- 1-(5-Phosphoribosyl)-5-aminoimidazole + CO2 -> 1-(5-Phosphoribosyl)-5-amino-4-imidazolecarboxylate (PurK accelerates the growth of the organism by coupling ATP hydrolysis to HCO3-activation and subsequent N-carboxylation of 1-(5-phosphoribosyl)-5-aminoimidazole); Escherichia coli [Firestine 1994b]
- 4-carboxy-5-aminoimidazole ribonucleotide + H+ <=> 5-aminoimidazole ribonucleotide + CO2; Treponema denticola [Tranchimand 2011]
- 5-aminoimidazole ribonucleotide + CO2 <=> 4-carboxy-5-aminoimidazole ribonucleotide + H+; Treponema denticola [Tranchimand 2011]

Inhibitors (-):
- 3-nitro-1-(beta-D-ribofuranosyl)pyrrole 5'-phosphate; Gallus gallus [Firestine 2009]
- 4-nitro-1-(-beta-D-ribofuranosyl)pyrazole 5'-phosphate; Gallus gallus [Firestine 2009]
- 4-nitro-1-(beta-D-ribofuranosyl)imidazole 5'-phosphate; Gallus gallus [Firestine 2009]
- 4-Nitro-5-aminoimidazole ribonucleotide (slow, tight binding inhibitor); Gallus gallus [Firestine 2009]
- 4-Nitro-5-aminoimidazole ribonucleotide (steady-state inhibitor); Escherichia coli [Firestine 1994b]
- 4-Nitro-5-aminoimidazole ribonucleotide (tight-binding inhibitor); Gallus gallus [Firestine 1994b]
- 5-Amino-1(5'-phospho-beta-D-ribofuranosyl)-4-nitroimidazole; Gallus gallus [Firestine 1993]
- 5-amino-1-(beta-D-ribofuranosyl)-1,2,3-triazole-4-carboxylate 5'-phosphate; Gallus gallus [Firestine 2009]
- 5-amino-1-(beta-D-ribofuranosyl)-4-nitropyrazole 5'-phosphate; Gallus gallus [Firestine 2009]
- 5-amino-1-(beta-D-ribofuranosyl)imidazole-4-carboxaldehyde 5'-phosphate; Gallus gallus [Firestine 2009]
- 5-amino-1-(beta-D-ribofuranosyl)pyrazole-4-carboxylate 5'-phosphate; Gallus gallus [Firestine 2009]

Ki:
- 0.00000034 mM for 4-Nitro-5-aminoimidazole ribonucleotide (in 50 mM Tris-HCl, 0.5 mM EDTA, pH 8.0); Gallus gallus [Firestine 2009]
- 0.00039 mM for 5-amino-1-(beta-D-ribofuranosyl)-4-nitropyrazole 5'-phosphate (in 50 mM Tris-HCl, 0.5 mM EDTA, pH 8.0); Gallus gallus [Firestine 2009]
- 0.0013 mM for 4-nitro-1-(beta-D-ribofuranosyl)imidazole 5'-phosphate (in 50 mM Tris-HCl, 0.5 mM EDTA, pH 8.0); Gallus gallus [Firestine 2009]
- 0.0028 mM for 5-amino-1-(beta-D-ribofuranosyl)-1,2,3-triazole-4-carboxylate 5'-phosphate (in 50 mM Tris-HCl, 0.5 mM EDTA, pH 8.0); Gallus gallus [Firestine 2009]
- 0.006 mM for 5-amino-1-(beta-D-ribofuranosyl)pyrazole-4-carboxylate 5'-phosphate (in 50 mM Tris-HCl, 0.5 mM EDTA, pH 8.0); Gallus gallus [Firestine 2009]
- 0.022 mM for 4-nitro-1-(-beta-D-ribofuranosyl)pyrazole 5'-phosphate (in 50 mM Tris-HCl, 0.5 mM EDTA, pH 8.0); Gallus gallus [Firestine 2009]
- 0.062 mM for 5-amino-1-(beta-D-ribofuranosyl)imidazole-4-carboxaldehyde 5'-phosphate (in 50 mM Tris-HCl, 0.5 mM EDTA, pH 8.0); Gallus gallus [Firestine 2009]

IC50:
- 0.1 mM for 3-nitro-1-(beta-D-ribofuranosyl)pyrrole 5'-phosphate (IC50 above 0.1 mM); Gallus gallus [Firestine 2009]

KM:
- 0.0038 mM for 4-carboxy-5-aminoimidazole ribonucleotide (50 mM Tris-HCl (pH 8.0), at 10°C); Treponema denticola [Tranchimand 2011]
- 0.009 mM for 4-carboxy-5-aminoimidazole ribonucleotide (50 mM Tris-HCl (pH 8.0), at 30°C); Treponema denticola [Tranchimand 2011]
- 0.06 mM for 5-aminoimidazole ribonucleotide (50 mM Tris-HCl (pH 8.0), at 10°C); Treponema denticola [Tranchimand 2011]
- 0.076 mM for 1-(5-phosphoribosyl)-5-aminoimidazole; Gallus gallus [Firestine 1994a]
- 13 mM for CO2 (50 mM Tris-HCl (pH 8.0), at 10°C); Treponema denticola [Tranchimand 2011]

kcat:
- 16 s-1 for 4-carboxy-5-aminoimidazole ribonucleotide (50 mM Tris-HCl (pH 8.0), at 10°C); Treponema denticola [Tranchimand 2011]
- 40 s-1 for 1-(5-phosphoribosyl)-5-aminoimidazole; Gallus gallus [Firestine 1994a]
- 65 s-1 for 4-carboxy-5-aminoimidazole ribonucleotide (50 mM Tris-HCl (pH 8.0), at 30°C); Treponema denticola [Tranchimand 2011]
- 77 s-1 for CO2 (50 mM Tris-HCl (pH 8.0), at 30°C); Treponema denticola [Tranchimand 2011]

kcat/KM:
- 33 mM-1 s-1 for 4-carboxy-5-aminoimidazole ribonucleotide (50 mM Tris-HCl (pH 8.0), at 30°C); Treponema denticola [Tranchimand 2011]
- 6.4 mM-1 s-1 for 5-aminoimidazole ribonucleotide (50 mM Tris-HCl (pH 8.0), at 10°C); Treponema denticola [Tranchimand 2011]

Specific activity:
- 42.75 µmol/min/mg; Ovis aries [Humble 1991]

Source tissue:
- CHO cell (accumulates 5-aminoimidazole ribotide); Cricetulus griseus [Duval 2013]
- CHO-K1 cell; Cricetulus griseus [Duval 2013]
- liver; Gallus gallus, Pigeon, Ovis aries [Hilton Patey 1973, Rowe 1978, Humble 1991]

Variants:
- E177K (mutation identified in PAICS gene of AdeD cell, located in alpha4. Mutation impacts protein structure and completely abolishes its biosynthesis); Cricetulus griseus [Duval 2013]
- I237V (mutation identified in PAICS gene of AdeD cell, located in the loop between beta14 and alpha5); Cricetulus griseus [Duval 2013]
- T40N (the specific actzivity of the mutant is 20000fold lower than that of wild type enzyme); Treponema denticola [Tranchimand 2011]
- W363? (mutation identified in PAICS gene of AdeD cell, located in alpha9. Mutation impacts protein structure and completely abolishes its biosynthesis); Cricetulus griseus [Duval 2013]

Subunits:
- 1 * 40500 + 1 * 56000, SDS-PAGE, two subunits associate in a 1:1 ratio; Ovis aries [Humble 1991]
- x * 17000, purE encoded protein, + x * 39000, purK encoded protein, SDS-PAGE. PurE has an octameric MW of 126000 by gel filtration. PurK has a dimeric MW of 79000 by gel filtration; Escherichia coli [Meyer 1992]
- x * 17176, subunit I, + x * 42150, subunit II, calculation from nucleotide sequence; Bacillus subtilis [Ebbole 1987]
- homooctamer (8 * 17189, calculated from amino acid sequence); Treponema denticola [Tranchimand 2011]
- homooctamer (8 * 17195, ESI-MS); Treponema denticola [Tranchimand 2011]
- octamer (8 * 50000, SDS-PAGE); Trichoplusia ni [Taschner 2013]
- octamer (crystallization data); Bacillus anthracis [Boyle 2005]

Molecular weight:
- 17000 Da (x * 17000, purE encoded protein, + x * 39000, purK encoded protein, SDS-PAGE. PurE has an octameric MW of 126000 by gel filtration. PurK has a dimeric MW of 79000 by gel filtration); Escherichia coli [Meyer 1992]
- 17176 Da (x * 17176, subunit I, + x * 42150, subunit II, calculation from nucleotide sequence); Bacillus subtilis [Ebbole 1987]
- 17189 Da (8 * 17189, calculated from amino acid sequence); Treponema denticola [Tranchimand 2011]
- 17195 Da (8 * 17195, ESI-MS); Treponema denticola [Tranchimand 2011]
- 184000 Da (gel filtration); Treponema denticola [Tranchimand 2011]
- 360000 Da (gel filtration); Trichoplusia ni [Taschner 2013]
- 39000 Da (x * 17000, purE encoded protein, + x * 39000, purK encoded protein, SDS-PAGE. PurE has an octameric MW of 126000 by gel filtration. PurK has a dimeric MW of 79000 by gel filtration); Escherichia coli [Meyer 1992]
- 40500 Da (1 * 40500 + 1 * 56000, SDS-PAGE, two subunits associate in a 1:1 ratio); Ovis aries [Humble 1991]
- 420000 Da (gel filtration); Ovis aries [Humble 1991]
- 42150 Da (x * 17176, subunit I, + x * 42150, subunit II, calculation from nucleotide sequence); Bacillus subtilis [Ebbole 1987]
- 50000 Da (8 * 50000, SDS-PAGE); Trichoplusia ni [Taschner 2013]
- 56000 Da (1 * 40500 + 1 * 56000, SDS-PAGE, two subunits associate in a 1:1 ratio); Ovis aries [Humble 1991]
- 62200 Da (determination from amino acid sequence, 570 amino acid residues in length); Zygosaccharomyces rouxii [Sychrova 1999]

pI:
- 6.9 (determination from amino acid sequence); Zygosaccharomyces rouxii [Sychrova 1999]
- 7.7 (calculated from amino acid sequence); Treponema denticola [Tranchimand 2011]

pH stability:
- 6-8 (stable); Ovis aries [Humble 1991]

Thermal stability:
- 22 °C (stable for several days); Ovis aries [Humble 1991]

Stability:
- prolonged dialysis of more than 12 h, results in 50% loss of activity; Gallus gallus [Firestine 1994a]

Storage:
- 4°C, stable for at least 6 months; Gallus gallus [Firestine 1994a]

Crystal structure:
- hanging drop vapor diffusion method, using 14-16% (w/v) PEG 1000, 100 mM MgCl2, and 100 mM imidazole (pH 8.0); Treponema denticola [Tranchimand 2011]
- protein sequence is used in model building on Trchoderma ni enzyme crystals providing an excellent fit to the electron density. Comparison to the structure of human enzyme; Bombyx mori [Taschner 2013]
- recombinant protein expressed in Escherichia coli; Bacillus anthracis [Boyle 2005]
- to 2.8 A resolution, space-group P22121 with one homo-tetramer in the asymmetric unit. Comparison to the structure of human enzyme; Trichoplusia ni [Taschner 2013]

Cloning:
- expressed in Escherichia coli BL21(DE3) cells; Treponema denticola [Tranchimand 2011]
- expression in Escherichia coli; Zygosaccharomyces rouxii [Sychrova 1999]

Purification:
- bifunctional protein complex possessing phosphoribosylaminoimidazole carboxylase, EC 4.1.1.21, and phosphoribosylaminoimidazolesuccinocarboxamide synthetase, EC 6.3.2.6, activities; Ovis aries [Humble 1991]
- copurification of the enzymes of the de novo purine biosynthetic pathway; Pigeon [Rowe 1978]
- streptomycin precipitation, ammonium sulfate precipitation, phenyl Sepharose 6 column chromatography, hydroxyapatite column chromatography, and Superdex 200 gel filtration; Treponema denticola [Tranchimand 2011]

Application:
- analysis (sensitive and rapid analytical method for detection of purine de novo biosynthesis intermediates based on high performance liquid chromatography with electrochemical detection. Method is applied to accumulation of 5-aminoimidazole ribotide in AdeD cells); Cricetulus griseus [Duval 2013]

Names used:
- AdeD; Cricetulus griseus [Duval 2013]
- AIR carboxylase; Gallus gallus, Treponema denticola [Firestine 2009, Tranchimand 2011]
- aminoimidazole ribonucleotide carboxylase; Gallus gallus [Firestine 2009]
- class II PurE; Treponema denticola [Tranchimand 2011]
- PAICS; Cricetulus griseus [Duval 2013]
- phosphoribosylaminoimidazole carboxylase/phosphoribosylaminoimidazole succinocarboxamide synthetase; Cricetulus griseus [Duval 2013]
- PurE; Treponema denticola [Tranchimand 2011]

References:
[Ebbole 1987] Ebbole, D.J.; Zalkin, H. Cloning and characterization of a 12-gene cluster from Bacillus subtilis encoding nine enzymes for de novo purine nucleotide synthesis (1987), J. Biol. Chem., 262, 8274-8287.
[Hilton Patey 1973] Hilton Patey, C.A.; Shaw, G. Purification and properties of an enzyme duet, phosphoribosylaminoimidazole carboxylase and phosphoribosylaminoimidazolesuccinocarboxamide synthetase, involved in the biosynthesis of purine nucleotides de novo (1973), Biochem. J., 135, 543-545.
[Meyer 1992] Meyer, E.; Leonard, N.J.; Bhat, B.; Stubbe, J.; Smith, J.M. Purification and characterization of the purE, purK, and purC gene products: identification of a previously unrecognized energy requirement in the purine biosynthetic pathway (1992), Biochemistry, 31, 5022-5032.
[Saxild 1988] Saxild, H.H.; Nygaard, P. Gene-enzyme relationships of the purine biosynthetic pathway in Bacillus subtilis (1988), Mol. Gen. Genet., 211, 160-167.
[Rowe 1978] Rowe, P.B.; McCairns, E.; Madsen, G.; Sauer, D.; Elliott, H. De novo purine synthesis in avian liver. Co-purification of the enzymes and properties of the pathway (1978), J. Biol. Chem., 253, 7711-7721.
[Firestine 1994a] Firestine, S.M.; Davisson, V.J. Carboxylase in de novo purine biosynthesis. Characterization of the Gallus gallus bifunctional enzyme (1994), Biochemistry, 33, 11917-11926.
[Firestine 1994b] Firestine, S.M.; Poon, S.W.; Mueller, E.J.; Stubbe, J.; Davisson, V.J. Reactions catalyzed by 5-aminoimidazole ribonucleotide carboxylases from Escherichia coli and Gallus gallus: a case for divergent catalytic mechanisms ? (1994), Biochemistry, 33, 11927-11934.
[Firestine 1993] Firestine, S.M.; Davisson, V.J. A tight binding-inhibitor of 5-aminoimidazole ribonucleotide carboxylase (1993), J. Med. Chem., 36, 3484-3486.
[Humble 1991] Humble, R.W.; Mackenzie, G.; Shaw, G. Rapid purification of a bifunctional protein complex possessing phosphoribosylaminoimidazole carboxylase (EC 4.1.1.21) and phosphoribosylaminoimidazolesuccinocarboxamide synthetase (EC 6.3.2.6) activities (1991), Adv. Exp. Med. Biol., 7, 223-227.
[Sychrova 1999] Sychrova, H.; Braun, V.; Souciet, J.L. Molecular cloning and sequence analysis of Zygosaccharomyces rouxii ADE2 gene encoding a phosphoribosyl-aminoimidazole carboxylase (1999), Yeast, 15, 1399-1402.
[Boyle 2005] Boyle, M.P.; Kalliomaa, A.K.; Levdikov, V.; Blagova, E.; Fogg, M.J.; Brannigan, J.A.; Wilson, K.S.; Wilkinson, A.J. Crystal structure of PurE (BA0288) from Bacillus anthracis at 1.8 A resolution (2005), Proteins, 61, 674-676.
[Firestine 2009] Firestine, S.; Wu, W.; Youn, H.; Jo Davisson, V. Interrogating the mechanism of a tight binding inhibitor of AIR carboxylase (2009), Bioorg. Med. Chem., 17, 794-803.
[Tranchimand 2011] Tranchimand, S.; Starks, C.M.; Mathews, I.I.; Hockings, S.C.; Kappock, T.J. Treponema denticola PurE is a bacterial AIR carboxylase (2011), Biochemistry, 50, 4623-4637.
[Duval 2013] Duval, N.; Luhrs, K.; Wilkinson, T.G.; Baresova, V.; Skopova, V.; Kmoch, S.; Vacano, G.N.; Zikanova, M.; Patterson, D. Genetic and metabolomic analysis of AdeD and AdeI mutants of de novo purine biosynthesis: cellular models of de novo purine biosynthesis deficiency disorders (2013), Mol. Genet. Metab., 108, 178-189.
[Taschner 2013] Taschner, M.; Basquin, J.; Benda, C.; Lorentzen, E. Crystal structure of the invertebrate bifunctional purine biosynthesis enzyme PAICS at 2.8 A resolution (2013), Proteins, 81, 1473-1478.